ZSCAN31 (zinc finger and SCAN domain containing 31)
Homo sapiens, CollecTRI2

Regulator class: DNA-binding transcription factor
Content: signed links from curated resources and from text mining of abstracts (ExTRI2); counts in brackets are statements of an increase or a decrease

Activated targets (1):
- TH (tyrosine hydroxylase): ExTRI2; PMID 33522098

Targets with no sign in the literature, given a positive sign by the database's default rules (2):
- VIPR2 (vasoactive intestinal peptide receptor 2): ExTRI2; PMID 33522098
- NPY (neuropeptide Y): ExTRI2; PMID 33522098
